L-Arginine + Oxygen <=> (2S,4S)-4-Hydroxy-L-arginine
KEGG reaction R13739

Equation
L-Arginine + Oxygen <=> (2S,4S)-4-Hydroxy-L-arginine

Substrate-product pairs
- L-Arginine / (2S,4S)-4-Hydroxy-L-arginine (RC00709)

Pathways
- Biosynthesis of various other secondary metabolites (map00997)

Enzymes
- (EC 1.14.-.-)

Orthologs
- L-arginine 4-hydroxylase (gntB, K29190)

Comment
- unclear reaction
- arginine 4-hydroxylase

References
- Lima ST et al. Biosynthesis of Guanitoxin Enables Global Environmental Detection in Freshwater Cyanobacteria. J Am Chem Soc 144:9372-9379 (2022) PMID:35583956
